Reaction: S-adenosyl-L-homocysteine (MNXM1102167) + H(+) (MNXM1) + a 4'-methoxyisoflavone (MNXM726007) = S-adenosyl-L-methionine (MNXM1363767) + a 4'-hydroxyisoflavone (MNXM735006)
Mass and charge balanced.
Compounds:
- S-adenosyl-L-homocysteine (MNXM1102167; chebi:57856), C14H20N6O5S, charge 0, SMILES NC1=NC=NC2=C1N=CN2[C@@H]1O[C@H](CSCC[C@H]([NH3+])C(=O)[O-])[C@@H](O)[C@H]1O
- H(+) (MNXM1; mnx:PROTON), H, charge 1, SMILES [H+]
- a 4'-methoxyisoflavone (MNXM726007; chebi:133959), C16H3O3*9, charge 0, SMILES [*]C1=C(C2=C([*])C([*])=C(OC)C([*])=C2[*])C(=O)C2=C([*])C([*])=C([*])C([*])=C2O1
- S-adenosyl-L-methionine (MNXM1363767; chebi:59789), C15H23N6O5S, charge 1, SMILES C[S+](CC[C@H]([NH3+])C(=O)[O-])C[C@H]1O[C@@H](N2C=NC3=C2N=CN=C3N)[C@H](O)[C@@H]1O
- a 4'-hydroxyisoflavone (MNXM735006; chebi:63328), C15HO3*9, charge 0, SMILES [*]C1=C(C2=C([*])C([*])=C(O)C([*])=C2[*])C(=O)C2=C([*])C([*])=C([*])C([*])=C2O1

The same reaction in each source database:
- Rhea: a 4'-hydroxyisoflavone + S-adenosyl-L-methionine = a 4'-methoxyisoflavone + S-adenosyl-L-homocysteine + H(+)

Names: isoflavone 4'-O-methyltransferase
EC numbers: 2.1.1.46 (isoflavone 4'-O-methyltransferase)
Source identifiers: Rhea 31739
MetaNetX MNXR166728
